Organism: Mus musculus

Ligands in cell-cell communication lists:
Areg (Amphiregulin): listed by CellChatDB v2, LIANA mouse consensus; EGF signalling; secreted signaling; KEGG: mmu04012
Btc (Probetacellulin): listed by CellChatDB v2, LIANA mouse consensus; EGF signalling; secreted signaling; KEGG: mmu04012
Egf (Pro-epidermal growth factor): listed by CellChatDB v2, LIANA mouse consensus; EGF signalling; secreted signaling; KEGG: mmu04012
Ereg (Proepiregulin): listed by CellChatDB v2, LIANA mouse consensus; EGF signalling; secreted signaling; KEGG: mmu04012
Hbegf (Proheparin-binding EGF-like growth factor): listed by CellChatDB v2, LIANA mouse consensus; EGF signalling; secreted signaling; KEGG: mmu04012
Tgfa (Protransforming growth factor alpha): listed by CellChatDB v2, LIANA mouse consensus; EGF signalling; secreted signaling; KEGG: mmu04012

Receptor: Egfr+Erbb2